Candidate Homo sapiens genes, from OCR of the figure and alias matching: APP, CTF1, LIFR, RAC1, RHOA, STAT3, GATA4, FOS, MYC

Caption: Functional analysis of transcription factors and genes in dysregulated miR-FFLs. (A) The results of gene enrichment analysis are illustrated as a network. Each red node corresponds to a single GO term result, and the nodes are clustered and annotated based on the similarity between them. Node size corresponds to the quantity of genes for each GO term. Nodes are connected by the common genes between GO terms. (B) Physiological and pathological hypertrophy of the heart signaling pathway. miR-FFL, microRNA-associated feed-forward loops; GO, Gene Ontology.
Paper: Construction of a microRNA-associated feed-forward loop network that identifies regulators of cardiac hypertrophy and acute myocardial infarction. Wenbo Qu, et al. Int J Mol Med. 2018 Oct;42(4):2062-2070. PMC6108862, F4
Pathway figure: Functional analysis of transcription factors and genes in dysregulated miR-FFLs
